One subsystem of Smallbone2013 - Yeast metabolic model with modular rate law, merged with Pritchard 2002 (BioModels BIOMD0000000473), a genome-scale metabolic model of Saccharomyces cerevisiae S288C: 2 reactions.
The model assigns no subsystems; reactions are grouped by the KEGG pathway of their KEGG reaction, so a group may be only a fragment of its pathway.

1. isocitrate dehydrogenase (NADP+), peroxisomal
   isocitrate + NADP(+) <=> 2-oxoglutarate + CO2 + NADPH  (cell)

2. phosphogluconate dehydrogenase
   6-phospho-D-gluconate + NADP(+) <=> CO2 + D-ribulose 5-phosphate + NADPH  (cell)

Subsystem: Glutathione metabolism